Protein lipoylation via endogenous pathway in Caldicellulosiruptor saccharolyticus (strain ATCC 43494 / DSM 8903 / Tp8T 6331)

Class: Protein modification

Sub-pathway: protein N(6)-(lipoyl)lysine from octanoyl-[acyl-carrier-protein]
Step 1 of 2: Octanoyltransferase, gene lipB (Csac_0870), UniProt A4XHV1, EC 2.3.1.181
  octanoyl-[ACP] + L-lysyl-[protein] = N(6)-octanoyl-L-lysyl-[protein] + holo-[ACP] + H(+) [RHEA:17665]
  Location: Cytoplasm
  Evidence for the pathway: by sequence model
Step 2 of 2: Lipoyl synthase, gene lipA (Csac_0871), UniProt A4XHV2, EC 2.8.1.8
  [[Fe-S] cluster scaffold protein carrying a second [4Fe-4S](2+) cluster] + N(6)-octanoyl-L-lysyl-[protein] + 2 oxidized [2Fe-2S]-[ferredoxin] + 2 S-adenosyl-L-methionine + 4 H(+) = [[Fe-S] cluster scaffold protein] + N(6)-[(R)-dihydrolipoyl]-L-lysyl-[protein] + 4 Fe(3+) + 2 hydrogen sulfide + 2 5'-deoxyadenosine + 2 L-methionine + 2 reduced [2Fe-2S]-[ferredoxin] [RHEA:16585]
  Cofactors: [4Fe-4S] cluster
  Location: Cytoplasm
  Function: Catalyzes the radical-mediated insertion of two sulfur atoms into the C-6 and C-8 positions of the octanoyl moiety bound to the lipoyl domains of lipoate-dependent enzymes, thereby converting the octanoylated domains into lipoylated derivatives.
  Evidence for the pathway: by sequence model
